Organism: Klebsiella variicola (strain 342) (Klebsiella pneumoniae)

Sub-pathway: L-isoleucine from 2-oxobutanoate
Step 2 of 4: Ketol-acid reductoisomerase (NADP(+)), gene ilvC (KPK_5407), UniProt B5XYZ8, EC 1.1.1.86
  (2R)-2,3-dihydroxy-3-methylbutanoate + NADP(+) = (2S)-2-acetolactate + NADPH + H(+) [RHEA:22068]
  (2R,3R)-2,3-dihydroxy-3-methylpentanoate + NADP(+) = (S)-2-ethyl-2-hydroxy-3-oxobutanoate + NADPH + H(+) [RHEA:13493]
  Cofactors: Mg(2+)
  Function: Involved in the biosynthesis of branched-chain amino acids (BCAA). Catalyzes an alkyl-migration followed by a ketol-acid reduction of (S)-2-acetolactate (S2AL) to yield (R)-2,3-dihydroxy-isovalerate. In the isomerase reaction, S2AL is rearranged via a Mg-dependent methyl migration to produce 3-hydroxy-3-methyl-2-ketobutyrate (HMKB). In the reductase reaction, this 2-ketoacid undergoes a metal-dependent reduction by NADPH to yield (R)-2,3-dihydroxy-isovalerate.
  Evidence for the pathway: by sequence model
Step 3 of 4: Dihydroxy-acid dehydratase, gene ilvD (KPK_5410), UniProt B5XZ01, EC 4.2.1.9
  (2R)-2,3-dihydroxy-3-methylbutanoate => 3-methyl-2-oxobutanoate + H2O [RHEA:24809]
  (2R,3R)-2,3-dihydroxy-3-methylpentanoate => (S)-3-methyl-2-oxopentanoate + H2O [RHEA:27694]
  Cofactors: [2Fe-2S] cluster, Mg(2+)
  Function: Functions in the biosynthesis of branched-chain amino acids. Catalyzes the dehydration of (2R,3R)-2,3-dihydroxy-3-methylpentanoate (2,3-dihydroxy-3-methylvalerate) into 2-oxo-3-methylpentanoate (2-oxo-3-methylvalerate) and of (2R)-2,3-dihydroxy-3-methylbutanoate (2,3-dihydroxyisovalerate) into 2-oxo-3-methylbutanoate (2-oxoisovalerate), the penultimate precursor to L-isoleucine and L-valine, respectively.
  Evidence for the pathway: by sequence model

Pathway: L-isoleucine biosynthesis (amino-acid biosynthesis) in Klebsiella variicola (strain 342) (Klebsiella pneumoniae).
